Catecholamine turnover
Organism: Homo sapiens
Source: scConnect, family

Members (9):
COMT, DBH, DDC, MAOA, MAOB, PAH, PNMT, TAT, TH